glucose degradation (oxidative) (DHGLUCONATE-PYR-CAT-PWY)

Organism: Pseudomonas aeruginosa PAO1
Source: PAMDB

Proteins:
probable 2-ketogluconate kinase (PA2261)

Metabolites:
Hydrogen ion; ATP; ADP; Water; Gluconolactone; 2-keto-D-gluconate; D-gluconate; 6-phospho-2-dehydro-D-gluconate; D-gluconate 6-phosphate